The role of HLTF in remodeling protein-covered stalled replication forks
Coordinated protein and DNA remodeling by human HLTF on stalled replication fork. Yathish Jagadheesh Achar, et al. Proc Natl Acad Sci U S A. 2011 Aug 23;108(34):14073-14078. PMC3161587, F4

Model for the role of HLTF in remodeling protein-covered stalled replication forks. (A) Stalled replication fork at an unrepaired DNA lesion has to undergo severe remodeling such that it can clear up most of its protein content, allowing other DNA repair machinery to get access to the DNA. We suggest that one such mechanism through which a fork can clear up its protein content can be facilitated by HLTF. HLTF can have dual functions because it can not only clear up the proteins, but also can give rise to a four-way junction intermediate called chicken foot. This four-way junction can then be used by other subsequent repair pathways like (i) Holliday junction resolvases, which can resolve a four-way junction through their nuclease activity, (ii) template switch-dependent DNA synthesis, where a DNA polymerase extends the 3′ OH end of the leading nascent strand by copying from the nascent lagging strand, (iii) nucleotide excision repair pathway, where a short ssDNA segment is removed creating a single-strand gap in the DNA, which is subsequently filled in by DNA polymerase using the undamaged strand as template. Once the lesion is repaired or bypassed, the stalled replication fork readopts its original structure and the progression of DNA replication is reestablished.

Automatic matches of the figure's words to Homo sapiens gene names (unchecked): RPA1, RFC5, RFC2, RPA3, RFC3, RFC1, RPA2, RFC4, PCNA, HLTF
